Organism: Homo sapiens

Subunits:
E3 ubiquitin-protein ligase CBL (CBL, UniProt P22681), EC 6.3.2.-. Participates in signal transduction in hematopoietic cells. Adapter protein that functions as a negative regulator of many signaling pathways that start from receptors at the cell surface. Acts as an E3 ubiquitin-protein ligase, which accepts ubiquitin from specific E2 ubiquitin-conjugating enzymes, and then transfers it to substrates promoting their degradation by the proteasome. Recognizes activated receptor tyrosine kinases, including PDGFA, EGF and CSF1, and terminates signaling
Growth factor receptor-bound protein 2 (GRB2, UniProt P62993). Isoform GRB3-3 does not bind to phosphorylated epidermal growth factor receptor (EGFR) but inhibits EGF-induced transactivation of a RAS-responsive element. Isoform GRB3-3 acts as a dominant negative protein over GRB2 and by suppressing proliferative signals, may trigger active programmed cell death
Lymphocyte cytosolic protein 2 (LCP2, UniProt Q13094)

Enzyme or complex: Cbl-SLP-76-Grb2 complex, Fc receptor gamma-R1 stimulated